phleomycin (cpd30697) in ModelSEED biochemistry

formula C51H75N17O21S2, charge 0, mass 1325.0

Formed in:
- phleomycin [inside] <=> phleomycin [outside] (rxn39162)